C8orf33: innate immunity interactions
Curated in InnateDB. Organism: Homo sapiens.

- TRIM23 interacts with C8orf33 (physical association). two hybrid, PMID 25416956
- ZC3H8 interacts with C8orf33 (physical association). anti tag coimmunoprecipitation, epithelial cell, embryonic kidney cell line, PMID 26186194
- ZRSR2 interacts with C8orf33 (physical association). anti tag coimmunoprecipitation, epithelial cell, embryonic kidney cell line, PMID 26186194